Regulon: MIG2 regulon (part 2 of 2)
Species: Candida albicans SC5314
Database: YEASTRACT+
Systematic name: C2_10540W_A
Product: uncharacterized protein
Targets: 3392 genes: 0 with DNA binding evidence, 3392 with expression evidence, 0 with both
Sign: positive means that the factor raises the gene's expression

STE23, STN1, SUI1, SUV3, SYG1, TAF14, TBP1, TFC4, THG1, THR1, TIM10, TIM12, TIM23, TIM9, TIP20, TOM20, TOM22, TOM7, TOM70, TOP1, TPK1, TRM1, TRP2, TRP3, TRX1,
TSC11, TSC2, TUB1, TVP18, TYS1, UAP1, UBC8, ULP1, URA3, USO1, UTP13, UTP20, UTP4, VAS1, VMA13, VMA4, VMA5, VMA8, VPH1, VPS22, VRG4, VTC3, WH11, WOR1, YAH1,
YBP1, YHB5, YMX6, YNK1, YOR1, YPT1, YPT7, YPT72, YUH2, YWP1, ZCF25, ZCF39, ZCF8, ZPR1, ZRT101, ZWF1

RNA-seq analysis - WT vs TF Deletion (indirect evidence; PMID 31961865). Strain CW542. Condition: Grown in a YPD medium for 4 h shaking at 225 rpm at 37°C. Transcription factor Mig1 gene deleted.Transcription factor gene deletion. Genes positively regulated (890):
AAH1, ABP2, ADE8, AGO1, AHA1, AHR1, AIP2, ALG1, ALG11, ALG5, ALG7, ALG9, ALO1, ALS3, ALS9, AMN1, APL2, ARE2, ARG4, ARG5,6, ARL3, ARO1, ARO2, ARO9, ARP1,
ARV1, ARX1, ASR2, AXL2, BAT21, BET2, BET4, BFR1, BMS1, BMT3, BMT5, BMT6, BRG1, BUD14, BUD21, C1_00160C_A, C1_01210W_A, C1_01360C_A, C1_01460W_A, C1_01910W_A, C1_02000W_A, C1_02220C_A, C1_03040W_A, TCB3, C1_03240W_A,
C1_03540C_A, C1_03750W_A, C1_03790C_A, C1_04040C_A, C1_04280C_A, C1_04510W_A, C1_04620W_A, C1_04720W_A, C1_05150C_A, C1_05320C_A, C1_05360C_A, C1_05630C_A, C1_05800C_A, C1_05920W_A, C1_05980W_A, C1_06190C_A, C1_06470W_A, C1_06500W_A, C1_06540C_A, C1_06590C_A, C1_06760C_A, C1_06820W_A, C1_06890C_A, C1_07040C_A, C1_07050C_A,
C1_07060C_A, C1_07320W_A, C1_07440W_A, C1_07790C_A, C1_07960W_A, C1_08680C_A, C1_08900W_A, C1_08970W_A, MNN47, C1_09210C_A, C1_09320C_A, C1_09330W_A, C1_09350W_A, C1_09430W_A, C1_09520C_A, C1_09710C_A, C1_09780C_A, C1_09840C_A, C1_09930W_A, C1_10200C_A, C1_10710C_A, C1_10840C_A, C1_10880W_A, C1_10890C_A, C1_10980W_A,
C1_11080W_A, C1_11120C_A, C1_11730W_A, C1_11780W_A, C1_12180C_A, C1_12250C_A, C1_12350W_A, C1_12440W_A, C1_12680W_A, C1_12820C_A, C1_12930C_A, C1_12980W_A, C1_13030C_A, C1_13100W_A, C1_13810W_A, C1_14080W_A, C1_14170W_A, LSM5, C1_14430C_A, HMA1, C2_00320W_A, C2_00360C_A, C2_00410C_A, C2_00690W_A, C2_00840W_A,
C2_01070W_A, C2_01160W_A, C2_01340W_A, C2_01530C_A, C2_02090W_A, ZRC1, C2_02220C_A, C2_02540W_A, SDH8, C2_02670C_A, C2_02710C_A, ERI1, C2_02930C_A, C2_02960C_A, C2_03020C_A, C2_03130W_A, C2_03420C_A, C2_03830W_A, C2_04750W_A, C2_05040C_A, C2_05080C_A, C2_05160C_A, C2_05410W_A, C2_05670C_A, C2_05710C_A,
C2_05840W_A, C2_06120C_A, C2_06160W_A, C2_06320W_A, C2_06430C_A, C2_06480W_A, C2_06570C_A, C2_06920C_A, HSH49, C2_07180W_A, C2_07220W_A, C2_07290W_A, C2_07410W_A, C2_07420W_A, C2_07640W_A, C2_07720C_A, C2_08100W_A, C2_08180C_A, C2_08840W_A, IRF1, RHA1, C2_09760W_A, C2_09780C_A, C2_09910C_A, C2_10010C_A,
C2_10130W_A, C2_10200W_A, C2_10320C_A, MIG2, C2_10720C_A, C2_10730W_A, C2_10790C_A, C2_10820C_A, C2_10830W_A, C3_00270C_A, C3_00470W_A, C3_00520W_A, C3_00570C_A, C3_01020W_A, C3_01210C_A, C3_01280W_A, C3_01720C_A, C3_01900C_A, C3_01940C_A, C3_02020W_A, C3_02040C_A, C3_02080W_A, C3_02250C_A, C3_02330C_A, C3_02670W_A,
C3_02980C_A, C3_03310C_A, C3_03460C_A, C3_03540W_A, C3_03690W_A, C3_04130W_A, C3_04260W_A, C3_04350C_A, C3_04370C_A, SNU13, C3_04410C_A, C3_04420W_A, C3_04620C_A, C3_04780C_A, C3_05020W_A, C3_05140C_A, C3_05320W_A, C3_05400C_A, C3_05880C_A, C3_05990C_A, C3_06280W_A, C3_06400C_A, C3_06410C_A, C3_06420C_A, C3_06670C_A,
C3_06700C_A, C3_06710W_A, C3_06750W_A, C3_06830C_A, C3_07130W_A, EVP1, C3_07540C_A, C3_07550C_A, C3_07700W_A, C3_07770C_A, C3_07820W_A, C3_07850W_A, C4_00060W_A, C4_00170W_A, C4_00380W_A, C4_00410W_A, C4_00470C_A, C4_00590C_A, C4_00680W_A, C4_00750C_A, C4_00840W_A, C4_00880W_A, C4_00940W_A, C4_01240C_A, C4_01500W_A,
C4_01630C_A, C4_01760W_A, C4_01800W_A, C4_01950W_A, C4_02260C_A, C4_02450W_A, C4_02460W_A, C4_03140C_A, C4_03200C_A, C4_03500C_A, C4_03680C_A, C4_03720C_A, C4_03740W_A, C4_03850W_A, C4_04160W_A, C4_04350W_A, C4_04380C_A, C4_04490C_A, C4_04560C_A, C4_04650W_A, C4_04760C_A, C4_04800W_A, C4_04810C_A, C4_04920W_A, C4_05230C_A,
C4_05250W_A, C4_05350W_A, C4_05650W_A, C4_05790W_A, C4_05980C_A, MZT1, C4_06090C_A, C4_06210C_A, C4_06230C_A, C4_06810C_A, C4_06840W_A, C4_06850C_A, C4_06940C_A, C4_07060W_A, C4_07160W_A, C4_07170C_A, C5_00060C_A, C5_00170W_A, C5_00920W_A, C5_01070C_A, C5_01160C_A, C5_02020C_A, DOP1, C5_02130W_A, C5_02330W_A,
OPY1, C5_02520W_A, C5_02640W_A, C5_03000C_A, C5_03260C_A, C5_03430W_A, C5_03480C_A, C5_03570W_A, C5_03630C_A, C5_03740W_A, C5_03930C_A, C5_03970W_A, C5_03980W_A, C5_04330W_A, C5_04340W_A, C5_04350C_A, C5_04710W_A, C5_04790C_A, C5_04840C_A, C5_05000C_A, C5_05040W_A, C5_05200C_A, C6_00290W_A, C6_00380C_A, C6_00400C_A,
SME1, C6_00540W_A, C6_00760W_A, C6_01040C_A, C6_01780C_A, C6_01890C_A, C6_01940W_A, C6_01960W_A, C6_02330W_A, C6_02380W_A, C6_02540C_A, C6_02880W_A, C6_03090W_A, C6_03210C_A, C6_03310W_A, C6_03550C_A, C6_03590C_A, C6_03950C_A, C6_04320C_A, C6_04340W_A, C6_04650W_A, C7_00140C_A, C7_00160C_A, C7_00190W_A, C7_00350C_A,
C7_00610C_A, C7_00630C_A, C7_01050W_A, C7_01190W_A, C7_01210C_A, C7_01230C_A, C7_01500W_A, C7_02080W_A, C7_02160W_A, C7_02350C_A, C7_02460C_A, C7_02600C_A, EPT1, C7_02780W_A, C7_03140W_A, C7_03200C_A, C7_03410C_A, C7_03480W_A, C7_03500W_A, C7_03580C_A, C7_03970C_A, C7_04120W_A, C7_04140C_A, C7_04150W_A, CAG1,
CAM1, CBP1, CBR1, CCC1, CCT5, CDC10, CDC11, CDC12, CDC19, CDC3, CDC37, CDC4, CDC42, CDC46, CDC5, CDC54, CDC7, CDR1, CDR2, CEK1, CFL11, CHS4, CKB1, CKS1, CLB2,
CLG1, CMD1, CMP1, CPA2, CPH1, CPH2, CPP1, CPR6, CRD2, CRH11, CRP1, CR_00010C_A, CR_00160C_A, CR_00820C_A, CR_00910W_A, CR_00990W_A, CR_01410C_A, CR_01440C_A, CR_01490C_A, CR_01510C_A, CR_01570W_A, CR_01670W_A, CR_01780W_A, BIO4, CR_01950W_A,
CR_02030C_A, CR_02120C_A, CR_02270C_A, CR_02420W_A, CR_02470W_A, CR_02610C_A, CR_02770C_A, CR_02890C_A, ATG13, CR_03020C_A, CR_03200C_A, CR_03780C_A, CR_03840C_A, CR_03940W_A, CR_03980W_A, SEC63, CR_04240C_A, CR_04600W_A, CR_04650W_A, CR_04710W_A, CR_04940W_A, CR_05760C_A, CR_05800C_A, VPS75, CR_06170W_A,
CR_06190C_A, CR_06210C_A, CR_06230W_A, CR_06530W_A, CR_06570C_A, CR_06990W_A, CR_07080W_A, CR_07220C_A, SMB1, CR_07660C_A, CR_07680C_A, DBP6, CR_08410W_A, CR_08440W_A, CR_08450C_A, CR_08480C_A, CR_09070C_A, CR_09240C_A, CR_09440C_A, CR_09530C_A, CR_09580C_A, CR_09740W_A, CR_09800C_A, CR_09930W_A, CR_10040W_A,
CR_10460W_A, CR_10470C_A, BPL1, CR_10630W_A, CR_10750C_A, CR_10810C_A, SMD1, CSI2, CSP1, CSR1, CTA2, CTA24, CTA26, CTA6, CTA7, CTA9, CTM1, CUP1, CYB5, DBP2, DBP3, DBP5, DBP7, DCK1, DCK2,
DCR1, DEF1, DES1, DFG10, DFG16, DFI1, DIM1, DIP2, DPM1, DPM2, DRG1, DUR4, DYN1, EAF6, ECE1, ECM1, ECM14, ECM331, EFB1, EHT1, EMP24, ENP1, ENP2, ERB1, ERG1,
ERG11, ERG12, ERG2, ERG251, ERG26, ERG27, ERG28, ERG8, ERO1, ERV46, EXG2, FAD2, FAL1, FAR1, FAS1, FAS2, FAV1, FAV2, FCR3, FCY2, FCY21, FET34, FGR23, FGR34, FGR41,
FRE3, FTR2, FUM11, GAC2, GAL4, GAP4, GAR1, GCD2, GCD7, GCN1, GDT1, GFA1, GLO2, GNA1, GPA2, GPI13, GPI8, GPX1, GPX2, HAC1, HAS1, HBR1, HBR3, HCA4, HCR1,
HEM13, HEM14, HEM4, HEX1, HFL2, HGC1, HGT6, HGT7, HIT1, HMG1, HMS1, HMT1, HOC1, HOG1, HOL4, HPA2, HPT1, HWP1, HYR1, HYS2, IHD1, IHD2, ILS1, ILV3, IMP4,
INN1, INP51, IPK2, IPT1, IRO1, ISN1, JEM1, JIP5, KAP120, KAR2, KAR9, KCH1, KEX2, KIP2, KIP4, KRE1, KRE5, KRE9, KSR1, KTI12, LAT1, LIG1, LIG4, LSP1, LTV1,
LYS21, MAE1, MAK5, MCA1, MCM2, MSC7, MDL1, MDN1, MDR1, MES1, MFALPHA, MIH1, MIS12, MKK2, MLC1, MLH1, MLT1, MNN1, MNN10, MNN12, MNN14, MNN15, MNN22, MNN24, MNN4,
MNN45, MNT3, MOB1, MPP10, MRP8, MRR1, MRS2, MRT4, MSB1, MSS4, MSS51, MTG1, NAT4, NCB2, NCS2, NDE1, NHP2, NMD3, NMD5, NOC4, NOG2, NOP10, NOP4, NPT1, NSA1,
NTF2, NTH1, OFD1, OLE2, OYE23, PDA1, PDB1, PDI1, PDR17, PDR6, PDX1, PEL1, PEP12, PEP8, PFY1, PGA10, PGA13, PGA18, PGA23, PGA44, PGA48, PGA54, PGA61, PHM7, PHO13,
PHO15, PHO88, PHO89, PHR1, PLB2, PLC1, PLD1, PMI1, PMT4, POP4, PRD1, PRN1, PRN3, PST1, PTC8, PTP1, PTP3, PWP2, QDR1, QDR2, RAD1, RAD16, RAD54, RAS2, RAX2,
RBR1, RBT4, RCL1, RCT1, REI1, REX3, RFX2, RHO1, RHO3, RHR2, RIM1, RIM13, RIO2, RIX7, RMS1, RNH1, ROA1, RPA12, RPA135, RPA34, RPB7, RPC10, RPC19, RPC53, RPF1,
RPF2, RPL15A, RPL25, RPL27A, RPL29, RPL38, RPL42, RPL9B, RPP1, RPR2, RPS19A, RPS21B, RPS22A, RRP15, RRP6, RRS1, RTA4, SAM4, SAP4, SAP5, SAP6, SAS10, SCH9, SEC12, SEC13,
SEC22, SEC61, SEC72, SEC9, SEF2, SEN2, SER2, SET3, SFH5, SGD1, SGT1, SHE3, SIW14, SKN1, SKP1, SLN1, SMP3, SNF4, SNF7, SNG3, SNQ2, SOD5, SOF1, SPB4, SPE2,
SPF1, SPO75, SPT14, SRB1, SRD1, SRP40, SSO2, STE11, STE50, STI1, SUI1, SUI3, SUN41, SUR2, SUR7, SVF1, TCC1, TEC1, TEN1, THG1, THS1, TLO1, TLO10, TLO11, TLO13,
TLO16, TLO34, TLO4, TLO5, TLO7, TLO8, TLO9, TOS1, TPM2, TPO4, TPT1, TRM12, TRM2, TRM9, TRP2, TRP4, TRY3, TUB1, TUB2, TVP18, TYS1, UAP1, UBA4, UGA6, UME6,
URA6, URK1, USO6, UTP18, UTP21, UTP22, UTP4, UTP5, UTP8, UTR2, VAC7, VAM3, VMA2, VMA4, VPS21, VPS28, VPS34, WOR1, WOR3, WRS1, WSC2, WSC4, YDJ1, YFH1, YKE2,
YKT6, YMC1, YPT1, YPT52, YPT7, YPT72, YRB1, YTM1, YVC1, YVH1, ZCF27, ZCF9, ZPR1, ZRT2, tE(UUC)1

RNA-seq analysis - WT vs TF Deletion (indirect evidence; PMID 31961865). Strain CW542. Condition: Grown in a YPD medium for 4 h shaking at 225 rpm at 37°C. Transcription factor Mig1 gene deleted.Transcription factor gene deletion. Genes negatively regulated (1185):
AAP1, AAT1, AAT21, AAT22, ABC1, ABP1, ABZ1, ACH1, ACO1, ACO2, ACS1, ADAEC, ADE12, ADE13, ADE2, ADH2, ADH3, ADK1, ADO1, ADR1, AFG3, AGT1, AGA1, AGC1, AGP3,
AHP2, AKR1, ALD5, ALD6, ALK2, ALK6, ALK8, ALS1, ALS5, ALT1, AMO1, AMO2, AMS1, ANT1, APE2, APG7, APN1, APR1, AQY1, ARA1, ARG1, ARG3, ARG83, ARO10, ARO8,
ASN1, ASR1, ASR3, ATC1, ATF1, ATG1, ATM1, ATO1, ATO10, ATO2, ATP1, ATP14, ATP2, ATP3, ATP4, ATP5, AUT7, AYR2, BAT22, BBC1, BCY1, BGL2, BGL22, BIO32, BMT9,
BOI2, BPH1, BTA1, BTS1, C1_00190C_A, C1_00310W_A, C1_00410C_A, C1_00420W_A, ATG18, C1_00580W_A, C1_00830W_A, C1_00880W_A, C1_01040W_A, C1_01220C_A, C1_01250W_A, C1_01490W_A, C1_01750W_A, C1_01840C_A, C1_01950C_A, C1_02040C_A, C1_02270C_A, C1_02290C_A, C1_02320C_A, C1_02370C_A, C1_02440C_A,
C1_02890C_A, C1_03150C_A, C1_03330C_A, C1_03460C_A, C1_03490W_A, C1_03510C_A, C1_03660W_A, C1_03720C_A, IFD1, C1_04180W_A, C1_04350C_A, C1_04360C_A, C1_04430C_A, C1_04440W_A, C1_04460C_A, C1_04580C_A, C1_04640W_A, C1_04700C_A, C1_04930C_A, C1_04960C_A, C1_04970W_A, C1_05160C_A, C1_05370C_A, C1_05400C_A, C1_05890W_A,
C1_05930C_A, C1_05990C_A, QCR10, C1_06320W_A, C1_06340W_A, C1_06350W_A, C1_06410W_A, C1_06660W_A, C1_06860W_A, C1_06920C_A, C1_06970C_A, C1_06980C_A, RTT102, C1_07220W_A, C1_07530W_A, C1_07630W_A, C1_07820W_A, C1_07840W_A, OSH2, C1_08340C_A, C1_08530W_A, C1_08770W_A, C1_08920W_A, C1_09060C_A, C1_09070W_A,
C1_09110W_A, C1_09240C_A, C1_09310C_A, C1_09440W_A, C1_09470C_A, C1_09650W_A, C1_09980C_A, C1_10110W_A, C1_10140C_A, C1_10170W_A, C1_10240C_A, C1_10310W_A, C1_10320W_A, C1_10360C_A, C1_10440W_A, C1_10510W_A, C1_10520W_A, C1_10730W_A, C1_11010C_A, C1_11020W_A, C1_11100W_A, C1_11150W_A, C1_11200W_A, C1_11270W_A, C1_11320C_A,
C1_11510C_A, C1_11530C_A, C1_11610C_A, C1_11620W_A, C1_11670W_A, C1_11690W_A, C1_11760C_A, C1_11850W_A, C1_11890W_A, C1_11930W_A, C1_11950W_A, CWP419, C1_12140W_A, C1_12840W_A, C1_12880C_A, C1_12900W_A, C1_12910W_A, C1_13060C_A, C1_13190W_A, C1_13750C_A, SMF13, ZMS1, C1_14020W_A, C1_14320C_A, C2_00180C_A,
PRP18, C2_00390C_A, C2_00420W_A, C2_00510W_A, C2_00650W_A, C2_00700W_A, C2_00880W_A, C2_00890W_A, C2_01450C_A, C2_01650W_A, C2_01660C_A, C2_01860C_A, C2_01870C_A, C2_01920C_A, C2_01930C_A, C2_02230C_A, C2_02330W_A, C2_02390W_A, C2_02490C_A, C2_02570W_A, C2_02580W_A, BNA32, C2_02650C_A, C2_02820C_A, C2_02910W_A,
BNA31, C2_03110W_A, C2_03140C_A, C2_03210W_A, C2_03290W_A, C2_03490C_A, C2_03500W_A, MNN42, C2_03760C_A, C2_03910C_A, C2_03970W_A, C2_04000C_A, C2_04180C_A, RIM111, C2_04340C_A, C2_04450W_A, C2_04480W_A, C2_04620W_A, C2_04790C_A, C2_04850C_A, C2_05130W_A, C2_05380W_A, C2_05640W_A, C2_05760C_A, C2_05980C_A,
C2_05990C_A, C2_06440C_A, SKY2, C2_06710W_A, C2_06740W_A, C2_06890C_A, C2_06980W_A, C2_06990W_A, ZTA1, C2_07250C_A, C2_07270W_A, C2_07430C_A, C2_07540W_A, C2_07620W_A, C2_07630C_A, C2_08060W_A, C2_08090W_A, C2_08160C_A, C2_08170W_A, C2_08260W_A, C2_08330W_A, C2_08340C_A, C2_08390W_A, C2_08510W_A, C2_08520C_A,
C2_08660C_A, C2_08700C_A, C2_08830W_A, C2_09040W_A, C2_09070C_A, C2_09280C_A, C2_09570C_A, C2_09590C_A, C2_09650W_A, C2_09690C_A, C2_09710C_A, C2_09800C_A, C2_09810C_A, C2_09960W_A, C2_10050W_A, C2_10060C_A, ECS1, C2_10600W_A, C3_00210C_A, C3_00230C_A, C3_00400C_A, C3_00910W_A, C3_01060W_A, C3_01120W_A, C3_01130C_A,
C3_01230C_A, C3_01420C_A, C3_01680C_A, C3_01820W_A, C3_02030W_A, C3_02120W_A, C3_02190C_A, C3_02290W_A, C3_02360C_A, C3_02620C_A, C3_02750W_A, C3_03080W_A, C3_03110W_A, C3_03190C_A, C3_03210W_A, C3_03230C_A, DNF1, C3_03370C_A, C3_03440C_A, C3_03470W_A, PHB12, C3_03680W_A, C3_03760W_A, C3_03930W_A, C3_03980C_A,
C3_04040W_A, C3_04330C_A, C3_04440C_A, C3_04630W_A, C3_04650W_A, C3_04800C_A, C3_04840C_A, C3_04920C_A, C3_05290C_A, C3_05360C_A, C3_05450C_A, C3_05550C_A, C3_05750C_A, C3_05760W_A, C3_05840W_A, C3_05900W_A, C3_06290W_A, C3_06490W_A, C3_06520C_A, C3_06730W_A, C3_06860C_A, C3_06940W_A, C3_07030C_A, C3_07070C_A, C3_07100C_A,
C3_07120W_A, C3_07170C_A, C3_07430W_A, C3_07460W_A, C3_07570C_A, C3_07590W_A, C3_07760C_A, C3_07840C_A, C4_00050W_A, C4_00080C_A, C4_00100C_A, C4_00190W_A, C4_00250W_A, C4_00260W_A, C4_00320C_A, C4_00330C_A, C4_00420C_A, C4_00530C_A, MMM1, C4_00700C_A, YPP1, C4_00950C_A, C4_01090C_A, C4_01140C_A, C4_01510W_A,
C4_01560C_A, ATG11, C4_01910W_A, C4_01930C_A, C4_02080W_A, C4_02110W_A, C4_02150C_A, C4_02200C_A, HQD2, C4_02330C_A, C4_02520C_A, C4_02620C_A, C4_02660W_A, C4_02930W_A, MGM1, C4_03050C_A, C4_03080W_A, C4_03160C_A, C4_03530W_A, C4_03600C_A, C4_03700W_A, C4_03750C_A, C4_03770W_A, C4_03780C_A, C4_03810W_A,
C4_03960W_A, C4_04020C_A, C4_04140W_A, C4_04250W_A, C4_04400C_A, OMA1, C4_04620C_A, C4_04660C_A, C4_04720W_A, C4_04950W_A, C4_05000W_A, C4_05390W_A, C4_05580C_A, C4_05590W_A, C4_05800C_A, C4_05870C_A, C4_06430C_A, C4_06440C_A, C4_06470W_A, C4_06620C_A, C4_06730C_A, C4_07080C_A, C4_07140W_A, C5_00100C_A, C5_00140C_A,
C5_00260W_A, C5_00330C_A, C5_00550C_A, DNF2, C5_00750C_A, C5_00850C_A, SET5, PPR4, C5_01260W_A, C5_01420W_A, C5_01430C_A, C5_01470C_A, C5_01900C_A, C5_02040W_A, C5_02110W_A, C5_02190C_A, C5_02220C_A, C5_02560C_A, C5_02680W_A, C5_02690W_A, HIR2, C5_02820C_A, C5_03030W_A, RUT1, C5_03150W_A,
C5_03490C_A, C5_03510C_A, C5_03520W_A, C5_03690W_A, C5_03710C_A, C5_03730W_A, C5_03800W_A, C5_03810C_A, C5_03870C_A, C5_03950W_A, C5_04150C_A, C5_04180W_A, C5_04260W_A, C5_04300C_A, C5_04360C_A, C5_04380C_A, C5_04460C_A, C5_04470C_A, C5_04770W_A, C5_04870W_A, C5_04940W_A, C5_04950C_A, C5_05130C_A, C5_05360C_A, C6_00080C_A,
C6_00210W_A, C6_00250W_A, C6_00310W_A, C6_00360C_A, C6_00490W_A, GPX31, C6_00900C_A, C6_00920W_A, C6_00930C_A, C6_00980C_A, C6_01300W_A, C6_01420C_A, C6_01450C_A, C6_01490C_A, C6_01520W_A, C6_01550C_A, C6_01850W_A, C6_01870C_A, C6_02020C_A, C6_02030C_A, C6_02200C_A, C6_02290C_A, C6_02410W_A, C6_02420W_A, C6_02430W_A,
C6_02450W_A, C6_02560W_A, C6_02650C_A, C6_02660C_A, C6_02790C_A, C6_02940C_A, C6_02970C_A, C6_02980C_A, C6_03050C_A, C6_03130W_A, C6_03180C_A, C6_03240W_A, C6_03470W_A, C6_03530C_A, C6_03540W_A, C6_03600C_A, C6_03620C_A, C6_03780C_A, C6_03820C_A, C6_03880W_A, C6_04190C_A, C7_00060C_A, C7_00200W_A, C7_00230W_A, C7_00310C_A,
C7_00430W_A, C7_00840C_A, GDA100, C7_01170C_A, C7_01390W_A, C7_01430C_A, MCP1, C7_01910C_A, C7_01960W_A, C7_01990C_A, C7_02010C_A, C7_02090C_A, C7_02100W_A, C7_02170C_A, C7_02220C_A, C7_02290W_A, C7_02920W_A, C7_03030W_A, C7_03240W_A, C7_03260C_A, C7_03280C_A, C7_03310W_A, C7_03730C_A, C7_03780C_A, C7_03860W_A,
SSQ1, C7_04160W_A, C7_04170W_A, C7_04210C_A, C7_04280C_A, C7_04310C_A, CAN1, CAN2, CAP1, CAR1, CAR2, CAT1, CAT2, CAT8, CCN1, CCP1, CDC6, CDC68, CDG1, CDR11, CDR3, CDS1, CEM1, CFL1, CFL2,
CFL4, CGR1, CHA1, CHK1, CHL4, CHO1, CHO2, CHT1, CHT2, CIP1, CIRT4B, CIT1, CMK1, CNT, COI1, COX11, COX19, COX5, CPR3, CPY1, CRC1, CRG1, CR_00040C_A, CR_00130C_A, NGS1,
CR_00220W_A, CR_00270C_A, CR_00310C_A, CR_00420W_A, CR_00530W_A, CAB3, CR_01220W_A, CR_01260W_A, CR_01280C_A, GPI15, CR_01630C_A, CR_01810C_A, CR_02510W_A, CR_02570C_A, CR_02680W_A, CR_02780W_A, CR_02880W_A, CR_02940C_A, CR_03120W_A, CR_03230W_A, CR_03260W_A, CR_03310C_A, CR_03440W_A, CR_03470W_A, CR_03530W_A,
CR_03580C_A, CR_03620C_A, CR_03710C_A, CR_03730C_A, CR_04220C_A, CR_04230W_A, CR_04280C_A, CR_04500C_A, CR_04760C_A, CR_04820W_A, CR_04860C_A, CR_04870C_A, CR_04880W_A, CR_04920W_A, CR_04970C_A, CR_05200C_A, CR_05210W_A, CR_05480W_A, CR_05500C_A, CR_05750W_A, CR_05860W_A, CR_05980W_A, CR_06030C_A, CR_06140W_A, CR_06500C_A,
CR_06510W_A, CR_06770C_A, CR_06930W_A, CR_07200W_A, CR_07250C_A, CR_07260C_A, CR_07640C_A, CR_07700W_A, CR_07740W_A, CR_07820W_A, CR_08000C_A, CR_08130W_A, CR_08310C_A, CR_08550W_A, CR_08610W_A, CR_08670C_A, CR_08720W_A, CR_08830W_A, CR_08920W_A, CR_09050C_A, CR_09100C_A, CR_09140C_A, CR_09190C_A, CR_09460C_A, CR_09500C_A,
CR_09560C_A, CR_09620C_A, CR_09670C_A, CR_09700W_A, CR_09750C_A, GNP2, CR_10060W_A, CR_10140W_A, CR_10170C_A, CR_10180W_A, CR_10200W_A, PPP1, CR_10420W_A, CSA1, CSH1, CSO99, CSP37, CST20, CTA3, CTF1, CTN1, CTN3, CTP1, CYB2, CYC1,
CYM1, CYR1, CYS3, CZF1, DAL52, DAO1, DAO2, DAP2, DCG1, DEM1, DIP5, DLD1, DLD2, DNM1, DOG1, DOS2, DOT1, DOT5, DPP2, DQD1, DSE1, ECI1, ECM15, ECM17, ECM38,
ECM4, EHD3, ENA2, ENG1, ERG10, ETR1, FAA2, FAA2-1, FAA2-3, FAA21, FAA4, FAB1, FAD1, FAT1, FBP1, FCR1, FDH1, FET31, FGR10, FGR13, FGR2, FGR22, FGR50, FLC1, FMA1,
FMO1, FMO2, FMP27, FMP45, FOL1, FOX2, FOX3, FRE9, FRP1, FRP2, FRP3, FRP5, FRP6, FTR1, FUM12, FUN31, FUS1, GAL1, GAL10, GAL102, GAL7, GAP2, GAT1, GCV1, GCV3,
GCY1, GDB1, GDH2, GDH3, GIT1, GIT2, GIT3, GLN3, GLT1, GLY1, GNP1, GOR1, GPD1, GPI7, GRE3, GSL2, GST2, GST3, GTT1, GTT11, GTT13, GUP1, GUT1, GUT2, GYP7,
GZF3, HAL21, HAP31, HAP41, HAP43, HBR2, HEM2, HEM3, HGT1, HGT10, HGT12, HGT13, HGT14, HGT16, HGT17, HGT19, HGT2, HGT3, HGT4, HGT9, HHF1, HHO1, HHT1, HHT2, HHT21,
HIP1, HIS4, HMO1, HMX1, HNM1, BIO5, HNM4, HNT1, HOS1, HOS3, HPD1, HRQ2, HSM3, HSP12, HSP21, HSP31, HSP60, HSP70, HSP78, HSX11, HTA1, HTA2, HTB1, HXT5, HYR3,
ICL1, IDP2, IFD3, IFD6, IFE1, IFE2, IFF4, IFG3, IFI3, IFK2, IFM3, IFR2, IFU5, ILV2, ILV5, ILV6, IML2, INO1, INO2, INO4, ISU1, ITR1, JEN1, JEN2, KEL1,
KGD1, KGD2, KIS2, KTR2, LAP3, LAP4, LAP41, LCB4, LEU1, LEU42, LEU5, LHS1, LIP1, LPG20, LPI9, LYP1, LYS12, LYS142, LYS144, LYS2, LYS22, LYS4, LYS9, MAF1, MAL2,
MAL31, MAM33, MAS2, MCR1, MCT1, MDH1, MDH1-1, MDH1-3, MDM34, MET1, MET10, MET13, MET14, MET15, MET2, MET3, MET4, MET6, MEU1, MGE1, MIA40, MIR1, MKC1, MLS1, MNN13,
MODF, MRS4, MRS7, MSH2, MSO1, MTLALPHA2, MUQ1, MXR1, NAG3, NAG4, NAG6, NCR1, NDH51, NGT1, NIK1, NIT2, NIT3, NMT1, NPR1, NRG1, NRP1, NTG1, NUC2, OBPA, OFR1,
OP4, OPI3, OPT1, OPT3, OPT4, OPT7, OPT8, OSH3, OSM2, OYE2, OYE22, OYE32, PAD1, PAN6, PCD1, PCK1, PCL1, PCL2, PCL5, PDC2, PDE1, PDK2, PDR16, PDX3, PEA2,
PEX1, PEX11, PEX12, PEX13, PEX14, PEX17, PEX19, PEX2, PEX22, PEX3, PEX4, PEX5, PEX6, PEX7, PEX8, PGA17, PGA25, PGA32, PGA38, PGA4, PGA45, PGA62, PGA7, PHB1, PHB2,
PHM5, PHO100, PHO112, PHO113, PHO4, PHO81, PHO84, PHO86, PHO87, PHR3, PIL1, PIM1, PIR1, PLB4.5, PNG2, POR1, POS5, POT1, POT1-2, POX1, POX1-3, POX18, PPG1, PRB1, PRO3,
PRR2, PRS, PRS1, PRX1, PRY1, PSD1, PST2, PTC5, PTC6, PTP2, PTR22, PUT1, PUT2, PXA1, PXA2, PXP2, QCR2, QCR8, RAD6, RBE1, RBK1, RBR2, RBR3, RBT1, RBT5,
RCH1, REG1, REP1, RGS2, RGT1, RHD3, RIB1, RIB3, RIB5, RIM11, RIM15, RIM8, RIP1, RKI1, RNH35, RPM2, RRD1, RRNL, RSN1, RTA3, RTS1, RXT3, SAC6, SAC7, SAM2,
SAM51, SAP3, SAP99, SCO1, SCT2, SCW11, SCW4, SDH12, SDH4, SDS24, SEF1, SEO1, SFC1, SGA1, SGE1, SHE9, SHM2, SHY1, SIM1, SIP5, SKI2, SKI3, SLA1, SLA2, SMF12,
SMI1, SNZ1, SOD2, SOD3, SOU1, SPL1, SPS20, SPT7, SSC1, SST2, SSY5, STB3, STD1, STE18, STF2, STP1, STP4, STT4, STV1, SUA72, SUL2, SUT1, SWE1, SYS3, TAF145,
TAF19, TAZ1, TCO89, TEA1, TEP1, TES1, TES15, TFS1, TIM10, TIM22, TIM54, TIM9, TNA1, TPO3, TRP5, TRP99, TRR1, TRY4, TRY5, TSA1, TUP1, UGA1, UGA11, UGA2, UGA3,
UGA32, UGA33, UGT51C1, ULP2, URA4, VCX1, VPS53, VPS70, VTC3, WAR1, WH11, XKS1, XOG1, XUT1, YCP4, YDC1, YHB1, YHM2, YMC2, YME1, YMX6, YOX1, YWP1, ZCF1, ZCF13,
ZCF15, ZCF16, ZCF20, ZCF23, ZCF24, ZCF32, ZCF5, ZCF6, ZNC1, ZWF1

RNA-seq - wt vs TF mutant (indirect evidence; PMID 33860578). Strain SC5314. Condition: YPD 3 hr 30.C. Genes negatively regulated (58):
ADH3, AGA1, C1_05890W_A, C1_10170W_A, C2_02230C_A, C2_02390W_A, C2_06990W_A, C2_07630C_A, C2_09590C_A, C2_09800C_A, ECS1, C4_02660W_A, C4_05580C_A, C4_06620C_A, C5_02110W_A, C5_04140W_A, C6_00080C_A, C6_00810C_A, GDA100, C7_01170C_A, CAN1, CFL4, CR_03580C_A, CR_04220C_A, CR_10200W_A,
CSP37, CTN1, FGR22, GAP2, GDB1, GIT1, GTT1, HGT12, HGT17, HGT19, HGT2, HPD1, HSP12, HSP31, HXT5, ICL1, MAL2, MLS1, NAG4, OP4, OPT1, PGA17, PGA25, PGA32, PGA34,
PGA7, PRY1, PST2, RBR2, RBT1, RBT5, SCW4, WH11

RNA-seq - wt vs TF mutant (indirect evidence; PMID 33860578). Strain SC5314. Condition: YPD 3 hr 30.C. Genes negatively regulated (58):
ADH3, AGA1, C1_05890W_A, C1_10170W_A, C2_02230C_A, C2_02390W_A, C2_06990W_A, C2_07630C_A, C2_09590C_A, C2_09800C_A, ECS1, C4_02660W_A, C4_05580C_A, C4_06620C_A, C5_02110W_A, C5_04140W_A, C6_00080C_A, C6_00810C_A, GDA100, C7_01170C_A, CAN1, CFL4, CR_03580C_A, CR_04220C_A, CR_10200W_A,
CSP37, CTN1, FGR22, GAP2, GDB1, GIT1, GTT1, HGT12, HGT17, HGT19, HGT2, HPD1, HSP12, HSP31, HXT5, ICL1, MAL2, MLS1, NAG4, OP4, OPT1, PGA17, PGA25, PGA32, PGA34,
PGA7, PRY1, PST2, RBR2, RBT1, RBT5, SCW4, WH11
